MNXR147423: arachidonyl-CoA:CDPacylglycerol O-arachidonyltransferase

Reaction: CDP-diacylglycerol + CoA = (5Z,8Z,11Z,14Z)-eicosatetraenoyl-CoA + CDP-acylglycerol
Not balanced or not checked.
Compounds:
- CDP-diacylglycerol (MNXM1104246; keggC:C00269), C14H19N3O15P2*2, charge 0, SMILES [*]C(=O)OC[C@H](COP(=O)(O)OP(=O)(O)OC[C@H]1O[C@@H](N2C=CC(N)=NC2=O)[C@H](O)[C@@H]1O)OC([*])=O
- CoA (MNXM727276; chebi:57287), C21H32N7O16P3S, charge -4, SMILES CC(C)(COP(=O)([O-])OP(=O)([O-])OC[C@H]1O[C@@H](N2C=NC3=C2N=CN=C3N)[C@H](O)[C@@H]1OP(=O)([O-])[O-])[C@@H](O)C(=O)NCCC(=O)NCCS
- (5Z,8Z,11Z,14Z)-eicosatetraenoyl-CoA (MNXM1104493; chebi:57368), C41H62N7O17P3S, charge -4, SMILES CCCCC/C=C\C/C=C\C/C=C\C/C=C\CCCC(=O)SCCNC(=O)CCNC(=O)[C@H](O)C(C)(C)COP(=O)([O-])OP(=O)([O-])OC[C@H]1O[C@@H](N2C=NC3=C2N=CN=C3N)[C@H](O)[C@@H]1OP(=O)([O-])[O-]
- CDP-acylglycerol (MNXM7155; chebi:16371), C13H20N3O14P2*, charge 0, SMILES [*]C(=O)OC[C@@H](O)COP(=O)(O)OP(=O)(O)OC[C@H]1O[C@@H](N2C=CC(N)=NC2=O)[C@H](O)[C@@H]1O

The same reaction in each source database:
- KEGG R01798 (arachidonyl-CoA:CDPacylglycerol O-arachidonyltransferase): Arachidonyl-CoA + CDP-acylglycerol <=> CoA + CDP-diacylglycerol
